MNXR109411: p-cumic aldehyde:NAD+ oxidoreductase

Reaction: NADH (MNXM10) + 2 H(+) (MNXM1) + p-cumate (MNXM4764) = 4-isopropylbenzaldehyde (MNXM5879) + NAD(+) (MNXM8) + H2O (WATER)
Mass and charge balanced.
Compounds:
- NADH (MNXM10; chebi:57945), C21H27N7O14P2, charge -2, SMILES NC(=O)C1=CN([C@@H]2O[C@H](COP(=O)([O-])OP(=O)([O-])OC[C@H]3O[C@@H](N4C=NC5=C4N=CN=C5N)[C@H](O)[C@@H]3O)[C@@H](O)[C@H]2O)C=CC1
- H(+) (MNXM1; mnx:PROTON), H, charge 1, SMILES [H+]
- p-cumate (MNXM4764; chebi:25822), C10H11O2, charge -1, SMILES CC(C)C1=CC=C(C(=O)[O-])C=C1
- 4-isopropylbenzaldehyde (MNXM5879; chebi:28671), C10H12O, charge 0, SMILES CC(C)C1=CC=C(C=O)C=C1
- NAD(+) (MNXM8; chebi:57540), C21H26N7O14P2, charge -1, SMILES NC(=O)C1=CC=C[N+]([C@@H]2O[C@H](COP(=O)([O-])OP(=O)([O-])OC[C@H]3O[C@@H](N4C=NC5=C4N=CN=C5N)[C@H](O)[C@@H]3O)[C@@H](O)[C@H]2O)=C1
- H2O (WATER; mnx:WATER), H2O, charge 0, SMILES [H]O[H]
EC numbers: 1.2.1.29 (aryl-aldehyde dehydrogenase)

The same reaction in each source database:
- KEGG R05235 (p-cumic aldehyde:NAD+ oxidoreductase): 4-Isopropylbenzaldehyde + NAD+ + H2O <=> p-Cumate + NADH + H+
- MetaCyc RXN-663: p-cumic aldehyde + NAD+ + H2O => 2 H+ + p-cumate + NADH
- ModelSEED rxn03550 (p-cumic aldehyde:NAD+ oxidoreductase; Aromatic aldehyde:NADP+ oxidoreductase (ATP-forming); Cumic-aldehyde dehydrogenase; R05235): H2O + NAD + Cuminaldehyde = NADH + 2 H+ + p-Cumate
